# XAC1548 regulon

Organism: Xanthomonas axonopodis pv. citri str. 306
Source: RegPrecise 3
Regulator type: Transcription factor
Size: 4 genes in 2 operons
Method: comparative genomics reconstruction; positions are relative to the first gene's start codon

Regulated operons:
- XAC0231. Site: CGGTGTACTACCTTACTACCACACCA at -54 (score 5.3). Genes: XAC0231: hypothetical protein.
- XAC1548-XAC1547-XAC1546. Site: CGGTGTTATAGTTGAATACAACACCA at -299 (score 6.8). Genes: XAC1548: Transcriptional regulator, GntR family; XAC1547: ABC transporter, ATP-binding protein; XAC1546: ABC transporter, permease protein.

Biological process: Multidrug resistance; Multidrug efflux
Regulator family: GntR/Others
Regulator locus tag: XAC1548
Regulog: XAC1548 - Xanthomonadales
